CACNG3: pathway-derived functional interactions
Reactome functional interaction network. Organism: Homo sapiens.

- CACNG3 is acted on by [catalysis] CAMK2A, CAMK2B, CAMK2D, CAMK2G.
- CACNG3 is functionally linked, without direction, to [same complex, shared input] ADAM23, LGI1.
- CACNG3 is functionally linked, without direction, to [same complex] ADAM22, DLG4, MDM2.
- CACNG3 is functionally linked, without direction, to [shared input] AKAP5, DLG1, EPB41L1, GRIA1, GRIA3, GRIA4, MYO6.